Curated chemical-gene interactions, Comparative Toxicogenomics Database
Organism: Rattus norvegicus

Interactions in context:
- the compound inhibits the reaction [Lipopolysaccharides results in increased expression of SELP protein] (PMID 16804125)

Compound: Lipofundin (MeSH C008288)
